PLK1: pathway-derived functional interactions
Reactome functional interaction network. Organism: Homo sapiens.

PLK1 acts on [activation, catalysis, same complex, shared input] BUB1B, CDC20, CENPE, KIF2A, NDC80, NINL, SGO1, SPC24, STAG2, TUBG1.
PLK1 acts on [activation, catalysis] CDC25C, FBXO5, WEE1.
PLK1 acts on [activation, same complex, shared input] TPX2.
PLK1 acts on [activation] CLSPN, ECT2, KIZ, ROCK2, TP63, TP73, TPT1.
PLK1 acts on [catalysis, inhibition, same complex, shared input] PPP1CC.
PLK1 acts on [catalysis, same complex, shared input] ACTR1A, AHCTF1, AKAP9, ALMS1, ANAPC1, ANAPC10, ANAPC11, ANAPC15, ANAPC16, ANAPC2, ANAPC4, ANAPC5, ANAPC7, AURKB, B9D2, BIRC5, BUB3, CCP110, CDC16, CDC23, CDC26, CDC27, CDCA5, CDCA8, CDK5RAP2, CENPA, CENPC, CENPF, CENPH, CENPI, CENPK, CENPL, CENPM, CENPN, CENPO, CENPP, CENPQ, CENPS, CENPT, CENPU, CEP131, CEP135, CEP152, CEP164, CEP192, CEP250, CEP290, CEP41, CEP43, CEP57, CEP63, CEP70, CEP72, CEP76, CEP78, CETN2, CKAP5, CLASP1, CLASP2, CLIP1, CNTRL, CPAP, CSNK1D, CSNK1E, DCTN1, DCTN2, DCTN3, DSN1, DYNC1H1, DYNC1I1, DYNC1I2, DYNC1LI1, DYNC1LI2, DYNLL1, DYNLL2, ERCC6L, FZR1, HAUS1, HAUS2, HAUS3, HAUS4, HAUS5, HAUS6, HAUS7, HAUS8, HSP90AA1, INCENP, ITGB3BP, KIF18A, KIF2B, KIF2C, KNL1, KNTC1, MAD1L1, MAD2L1, MAPRE1, MIS12, NDE1, NDEL1, NEDD1, NEK2, NSL1, NUF2, NUP107, NUP133, NUP160, NUP37, NUP43, NUP85, NUP98, OFD1, PAFAH1B1, PCM1, PCNT, PDS5A, PDS5B, PLK4, PMF1, PRKACA, PRKAR2B, RAD21, RANBP2, RANGAP1, RCC2, RPS27, RPS27A, SDCCAG8, SEC13, SEH1L, SFI1, SGO2, SKA1, SKA2, SMC1A, SMC3, SPC25, SPDL1, SSNA1, STAG1, TAOK1, TUBA1A, TUBA4A, TUBB, TUBB4A, TUBB4B, UBA52, UBB, UBC, UBE2C, UBE2D1.
PLK1 acts on [catalysis, same complex, shared input] UBE2E1, UBE2S, WAPL, XPO1, YWHAE, YWHAG, ZW10, ZWILCH, ZWINT.
PLK1 acts on [catalysis] KIF23, NEK9, PKMYT1, RAB8A.
PLK1 acts on and is acted on by [activation, catalysis, same complex, shared input] BUB1, KIF20A, NUDC, ODF2.
PLK1 acts on and is acted on by [activation, catalysis] OPTN.
PLK1 acts on and is acted on by [activation, same complex, shared input] AURKA, BORA.
PLK1 acts on and is acted on by [catalysis, same complex, same reaction, shared input] CDK1.
PLK1 acts on and is inhibited (-) by [activation, catalysis, inhibition, same complex, shared input] PPP2R1A.
PLK1 acts on and is inhibited (-) by [activation, inhibition] PPP2CA.
PLK1 is acted on by [activation, catalysis] PPP1CB, PPP1R12A.
PLK1 is acted on by [activation] PAK1, SEPTIN2.
PLK1 is acted on by [catalysis, same reaction] CCNB1.
PLK1 is acted on by [catalysis] ADRM1, CCNB2, ESPL1, PPP1R12B, PSMA1, PSMA2, PSMA3, PSMA4, PSMA5, PSMA6, PSMA7, PSMB1, PSMB2, PSMB3, PSMB4, PSMB5, PSMB6, PSMB7, PSMC1, PSMC2, PSMC3, PSMC4, PSMC5, PSMC6, PSMD1, PSMD11, PSMD12, PSMD13, PSMD14, PSMD2, PSMD3, PSMD6, PSMD7, PSMD8, SEM1.
PLK1 is acted on by [expression control] SIN3A, TP53.
PLK1 is functionally linked, without direction, to [same complex, same reaction, shared input] CDC42, DIAPH2.
PLK1 is functionally linked, without direction, to [same complex, shared input] AHI1, AJUBA, B9D1, C2CD3, CC2D2A, CEP83, CEP89, EML4, FBF1, FOXM1, GOLGA2, GORASP1, GTSE1, H4C1, HMMR, MARK4, MKS1, MZT1, MZT2A, MZT2B, NCAPD3, NCAPG2, NCAPH2, NME7, NPHP1, NPHP4, NUMA1, PRC1, RAB11A, RAB1A, RAB3IP, RPGRIP1L, SCLT1, SMC2, SMC4, TCTN1, TCTN2, TCTN3, TMEM216, TMEM67, TTBK2, TUBG2, TUBGCP2, TUBGCP3, TUBGCP4, TUBGCP5, TUBGCP6.
PLK1 is functionally linked, without direction, to [same complex] CEP162, CEP97, IQCB1, KIF24.
PLK1 is functionally linked, without direction, to [same reaction] BLZF1, GORASP2, RAB2A, RHOA.
PLK1 is inhibited by (-) [inhibition, same complex, shared input] FIRRM.